SynGO synapse annotation of Cpeb3
Organism: Rattus norvegicus
Type: Gene Ontology causal activity model
Rationale: CPEB3 is strongly enriched in the PSD fraction of mouse brain. In addition, the protein is detected by immunofluorescence in DIV21 hippocampal neurons, where it is juxtaposed to synaptophysin (Fig. 5A), which is taken to indicate a pre-synaptic localisation. Since, however, the optical resolution in the immunofluorescence is not sufficient to decide if the in-vitro staining is pre- or post-synaptic, there seems to be more evidence for a post-synaptic localisation. This annotation is also supported by Pavlopoulos et al., Cell 2011. 24/9/2017 Pim - Literal: "Finally, both CPEB3 and CPEB4, when fused to GFP, were detected in dendrites, often as puncta (Figure 5C)" - Literal: "Taken together, these data show that CPEB3 and CPEB4 are expressed in only partially overlapping regions of the brain; within hippocampal neurons, where both are expressed, they appear to be synaptic." - The mRNA translation data is too poorly shown in this paper lacking clear synaptic relevance although looking at AMPAR translation.. Experimental description: Hippocampal neurons were cultured and immunostained as described (Huang et al, 2002): no indication of species. 24/9/2017 Pim - Information on tissues and OE constructs used in Fig.5 are not stated by the authors. Authors contacted in email dd. 24/9/2017 ([e-mail address]). Answer: "rat" cultured neurons. GFP-hCPEB3 and GFP-hCPEB4 (human). Thank, Yi-Shuian - Rat species was selected based on the localization in the PSD fraction.

Annotated activities:
1. activity of Cpeb3 [cell fractionation, cell-based assay, confocal microscopy, immunodetection assay, over expression analysis, qualitative western immunoblotting: PMID 17024188]
   occurs in: postsynapse (part of hippocampal formation) [PMID 17024188]

Gene products: Cpeb3